Data on one enzyme class from the literature (BRENDA) (part 1 of 8)
Reaction: cleavage of peptide bonds with very broad specificity
Reaction and mechanism in Homo sapiens: cleavage of peptide bonds with very broad specificity (ATPase activity) [Coux 1996]
Natural substrates and products in Homo sapiens: ubiquitinylated proteins -> ? (individual substrates unknown) [Hilt 1994]; three major proteolytic activities of the proteasome can be distinguished as trypsin-like, chymotrypsin-like, and peptidyl-glutamyl peptide hydrolase activities, which cleave peptide bonds on the carboxyl side of basic, hydrophobic, and acidic amino acid residues, respectively. The catalytic core of the 20S proteasome is a Thr residue, responsible for the catalytic cleavage of substrates through nucleophilic attack [Baldisserotto 2009a]; proteasome status in KG1a and U937 cells, overview [Matondo 2010]
Substrates and products in Homo sapiens: oxidized insulin B chain + H2O -> ? [Dick 1991]; N-methoxysuccinyl-Glu-Val-Lys-Met-p-nitroanilide + H2O -> ? [Iqbal 1995]; acetyl-EPFD-7-amido-4-carbamoylcoumarin + H2O -> ? [Wang 2003]; acetyl-HHSL-7-amido-4-carbamoylcoumarin + H2O -> ? [Wang 2003]; acetyl-norleucine-Arg-norleucine-Arg-7-amido-4-carbamoylcoumarin + H2O -> ? [Wang 2003]; acetyl-YWTQ-7-amido-4-carbamoylcoumarin + H2O -> ? [Wang 2003]; the 20S proteasome of Trypanosoma brucei shows appreciable activity for cleavage after P1-Gln that is minimally observed in the human counterpart [Wang 2003]; acetyl-DPSD-7-amido-4-methylcoumarin + H2O -> ? (cleaved by the beta1 subunit of the 20S proteasome) [Tambyrajah 2007]; p27(KIP1) + H2O -> ? [Tambyrajah 2007]; DBC2 protein + H2O -> ? [Collado 2007]; succinyl-Leu-Leu-Val-Tyr-7-amido-4-methylcoumarin + H2O -> ? [Arlt 2007, Wang 2007, Marques 2007, Gillardon 2007, Chen 2008]; Bz-Ala-Ala-Phe-7-amido-4-methylcoumarin + H2O -> ? [Tsimokha 2007]; Bz-DL-Arg-7-amido-4-methylcoumarin + H2O -> ? [Tsimokha 2007]; casein + H2O -> ? [Mishto 2008, Deriziotis 2011]; IGF-1 + H2O -> ? [Mishto 2008]; ovalbumin + H2O -> ? [Mishto 2008]; Bz-VGR-7-amido-4-methylcoumarin + H2O -> ? [Gillardon 2007]; Z-LLE-7-amido-4-methylcoumarin + H2O -> ? [Gillardon 2007]; ERM transcription factor + H2O -> ? [Baert 2007]; N-succinyl-LLVY-7-amido-4-methylcoumarin + H2O -> N-succinyl-LLVY + 7-amino-4-methylcoumarin (chymotrypsin-like proteasome activity) [Huo 2010, Baldisserotto 2009b, Roccaro 2010, Baumann 2009, Hindo 2009, Tang 2010, Zhang 2010, Matondo 2010]; substrate docking sites, e.g. S5a, contain ubiquitin-interacting motifs that selectively recruit ubiquinated proteins to the proteasome. Human S5a-ubiquitin-interacting motifs stabilize only a subset of proteasomal substrates. Proliferation of A549 lung cancer cells is inhibited by S5a-ubiquitin-interacting motifs. S5a-ubiquitin-interacting motifs result in an increase in the number of apoptotic G0 cells, presumably because of inhibition of a subset of proteasomal substrate proteins [Elangovan 2009]; unstable green fluorescence protein + H2O -> ? (artificial substrate for the proteasome. The model proteasomal substrate is stabilized by the carboxyl-terminal half of S5a, S5aC) [Elangovan 2009]; benzoyl-LRR-4-methyl-7-amido-coumarin + H2O -> benzoyl-LRR + 4-methyl-7-amino-coumarin (trypsin-like proteasome activity with the specific fluorogenic substrate) [Baldisserotto 2009a]; N-succinyl-LLVY-7-amido-4-methylcoumarin + H2O -> N-succinyl-LLVY + 7-amino-4-methylcoumarin (chymotrypsin-like proteasome activity with the specific fluorogenic substrate) [Baldisserotto 2009a]
Substrates and products in Homo sapiens: Z-LLE-4-methyl-7-amido-coumarin + H2O -> Z-LLE + 4-methyl-7-amino-coumarin (post-acidic proteasome activity with the specific fluorogenic substrate) [Baldisserotto 2009a]; benzoyl-LRR-4-methyl-7-amido-coumarin + H2O -> benzoyl-LRR + 4-methyl-7-amino-coumarin (trypsin-like proteasome activity) [Baldisserotto 2009b]; Z-LLE-4-methyl-7-amido-coumarin + H2O -> Z-LLE + 4-methyl-7-amino-coumarin (post-acidic proteasome activity) [Baldisserotto 2009b]; succinyl-LLVY-aminoluciferin + H2O -> succinyl-LLVY + aminoluciferin (chymotrypsin-like proteasome activity) [Baumann 2009, Kupperman 2010]; the proteasome cannot efficiently degrade unassembled R239C GFAP, and the interaction of R239C GFAP with proteasomes actually inhibits proteasomal protease activity. Soluble wild-type GFAP, but not R239C GFAP, is partially degraded by the 20 S proteasome [Tang 2010]; Z-LLE-4-methyl-7-amido-coumarin + H2O -> Z-LLE + 4-methyl-7-amino-coumarin (peptidylglutamyl peptide hydrolase proteasome activity) [Tang 2010]; proteasome complexes possess three main catalytic activities, which are trypsin-like, chymotrypsin-like, and caspase-like [Matondo 2010]; Boc-Leu-Arg-Arg-7-amido-4-methylcoumarin + H2O -> Boc-Leu-Arg-Arg + 7-amino-4-methylcoumarin (trypsin-like activity) [Deriziotis 2011]; N-succinyl-LLVY-aminoluciferin + H2O -> ? [Sun 2015]; Z-LRR-aminoluciferin + H2O -> ? [Sun 2015]; Z-nLPnLD-aminoluciferin + H2O -> ? [Sun 2015]; ABZ-Val-Val-Ser-Arg-Ser-Leu-Gly-Tyr(3-NO2)-NH2 + H2O -> ? (synthetic, internally quenched substrate) [Gruba 2016]; succinyl-Leu-Leu-Val-Tyr-7-amido-4-methylcoumarin + H2O -> succinyl-Leu-Leu-Val-Tyr + 7-amino-4-methylcoumarin [Hasinoff 2018]; acetyl-Arg-hSer-Thr-Arg-7-amido-4-methylcoumarin + H2O -> acetyl-Arg-hSer-Thr-Arg + 7-amino-4-methylcoumarin (substrate for trypsin-like activity) [Rut 2018]; acetyl-betaAla-Met(sulfone)-Thr-Arg-7-amido-4-methylcoumarin + H2O -> acetyl-betaAla-Met(sulfone)-Thr-Arg + 7-amino-4-methylcoumarin (substrate for trypsin-like activity) [Rut 2018]; acetyl-hArg-Pro-2-fluoro-Phe-Asp-7-amido-4-methylcoumarin + H2O -> acetyl-hArg-Pro-2-fluoro-Phe-Asp + 7-amino-4-methylcoumarin (substrate for caspase-like activity) [Rut 2018]; acetyl-hArg-Pro-Abu-Asp-7-amido-4-methylcoumarin + H2O -> acetyl-hArg-Pro-Abu-Asp + 7-amino-4-methylcoumarin (substrate for caspase-like activity) [Rut 2018]; acetyl-Phe-Thr(Bzl)-His(3-benzyloxymethyl)-Leu-7-amido-4-methylcoumarin + H2O -> acetyl-Phe-Thr(Bzl)-His(3-benzyloxymethyl)-Leu + 7-amino-4-methylcoumarin (substrate for chymotrypsin-like activity) [Rut 2018]
Substrates and products in Homo sapiens: Boc-Leu-Leu-Glu-4-methylcoumarin-7-amide + H2O -> Boc-Leu-Leu-Glu + 7-amino-4-methylcoumarin [Witkowska 2017]; succinyl-Leu-Leu-Val-Tyr-4-methylcoumarin-7-amide + H2O -> succinyl-Leu-Leu-Val-Tyr + 7-amino-4-methylcoumarin [Witkowska 2017]; tert-butyloxycarbonyl-Leu-Arg-Arg-4-methylcoumarin-7-amide -> ? [Witkowska 2017]
Cofactors in Homo sapiens: ATP (dependent on) [Kim 2011]
Metals and ions in Homo sapiens: Mg2+ (enhanced by low concentrations of Mg2+ (5-15 mM)) [Tambyrajah 2007]
Activators (+) in Homo sapiens: immediate early gene-X-1 may essentially modulate signalling pathways related to 26S proteasome activity [Arlt 2007]; doxorubicin (apoptosis inductor doxorubicin increases enzymatic activities, regulates subunit composition, and phosphorylation state of 26S proteasomes) [Tsimokha 2007]; 19S regulatory complex (represents the major proteasome activator) [Matondo 2010]; nuclear factor erythroid-derived 2-related factor 1 (i.e. Nrf1, a transcription factor of the cap and collar basic leucine zipper family, but not the related Nrf2, is necessary for induced proteasome gene transcription in cancer cell lines, overview) [Radhakrishnan 2010]; Rpt2 (the 19S ATPase subunits, Rpt2 and Rpt5, bind ATP, their C-termini dock into intersubunit pockets in the 20S particle alpha-ring and induce gate opening, activating the protease activity. A conserved HbYX motif in the C-terminus is required) [Deriziotis 2011]; Rpt5 (the 19S ATPase subunits, Rpt2 and Rpt5, bind ATP, their C-termini dock into intersubunit pockets in the 20S particle alpha-ring and induce gate opening, activating the protease activity. A conserved HbYX motif in the C-terminus is required) [Deriziotis 2011]; KYFTGSKLWRSYYA (peptidic activator, based on the Blm10 activator of 20S proteasome. At 10 microM concentration, chymotrypsin-like and peptidylglutamyl peptide hydrolyzing activities increase around three times whereas trypsin-like activity increases around 7fold) [Witkowska 2017]
Inhibitors (-) in Homo sapiens: PS-341 use in cancer therapy [Adams 1999, Teicher 1999]; antipain [Dick 1991]; chymostatin [Dick 1991]; leupeptin [Dick 1991]; Pentamidine [Dick 1991]; N-methoxysuccinyl-Glu-Val-Lys-Phe-H (modified) [Iqbal 1995]; 3,4-dichloroisocoumarin [Drexler 1997]; N-acetyl-Leu-Leu-norleucinal [Drexler 1997]; N-carbobenzoxy-L-leucyl-L-norvalinal [Drexler 1997]; N-tosylphenylalanylchloromethylketone [Drexler 1997]; proteasome inhibition by lipofuscin/ceroid during postmitotic aging of fibroblasts [Sitte 2000]; mutant huntingtin (mutant huntingtin filamentous aggregates can inhibit 26S proteasome activity, but only when not recruited inclusion bodies) [Diaz-Hernandez 2006]; acetyl-DPSD-CHO [Tambyrajah 2007]; Ca2+ [Tambyrajah 2007]; K+ [Tambyrajah 2007]; Na+ [Tambyrajah 2007]; NH4+ [Tambyrajah 2007]; MG132 [Collado 2007, Baert 2007, Baldisserotto 2009b, Tang 2010, Matondo 2010, Radhakrishnan 2010]; carbobenzoxy-L-leucyl-L-leucyl-leucinal (MG-132) [Arlt 2007]; MG132 (0.001 mM) [Fu 2007]; N-[(1S)-1-benzyl-2-[[(1S)-1-(furan-2-ylcarbonyl)-3-methylbutyl]amino]-2-oxoethyl]-Na-(tert-butoxycarbonyl)-L-phenylalaninamide (inhibits chymotrypsin-like activity of the 26S proteasome) [Fu 2007]; ALLN [Baert 2007]; lactacystin [Baert 2007, Tang 2010]; (-)-epigallocatechin-3-gallate (i.e. EGCG, inhibits the proteasomal chymotrypsin-like activity) [Huo 2010]; (2R,3S)-1,2,3,4-tetrahydronaphthalene-2,3-diyl bis(3,4,5-triethoxybenzoate) (inhibits 48% of MDA-MB-231 cell proliferation at 0.05 mM) [Huo 2010]; (2R,3S)-1,2,3,4-tetrahydronaphthalene-2,3-diyl bis(3,4,5-trihydroxybenzoate) [Huo 2010]; (2R,3S)-1,2,3,4-tetrahydronaphthalene-2,3-diyl bis(3,5-diethoxybenzoate) (70-79% inhibition in MDA-MB-231 cells at 0.025-0.050 mM) [Huo 2010]; (2R,3S)-1,2,3,4-tetrahydronaphthalene-2,3-diyl bis(3,5-dihydroxybenzoate) [Huo 2010]; inhibition of purified 20S proteasome and 26S proteasome activities by epigallocatechin-3-gallate and its analogues, overview [Huo 2010]; pro-epigallocatechin-3-gallate (i.e. pro-EGCG, inhibitory efficacy is greatly improved from 42% inhibition to 89% inhibition when combined with 3,5-dinitrocatechol) [Huo 2010]; belactosin A (isolated from a Streptomyces sp. strain) [Nakamura 2009]; Belactosin C (isolated from a Streptomyces sp. strain) [Nakamura 2009]; epoxomicin (irreversible inhibitor) [Nakamura 2009]; MG-132 (reversible inhibitor) [Nakamura 2009]; design and synthesis of boron peptide analogue proteasome inhibitors based on the structure of belactosin C, overview [Nakamura 2009]
Inhibitors (-) in Homo sapiens: N-(tert-butoxycarbonyl)-L-alanyl-N5-[(1R)-1-(dihydroxyboranyl)-3-methylbutyl]-N1-(naphthalen-2-ylmethyl)-L-glutamamide [Nakamura 2009]; N-(tert-butoxycarbonyl)-L-alanyl-N6-[(1R)-1-(dihydroxyboranyl)-3-methylbutyl]-N-(naphthalen-2-ylmethyl)-6-oxo-L-lysinamide [Nakamura 2009]; N-(tert-butoxycarbonyl)-L-isoleucyl-N5-[(1R)-1-(dihydroxyboranyl)-3-methylbutyl]-N1-(naphthalen-2-ylmethyl)-L-glutamamide [Nakamura 2009]; N-(tert-butoxycarbonyl)-L-phenylalanyl-N5-[(1R)-1-(dihydroxyboranyl)-3-methylbutyl]-N1-(naphthalen-2-ylmethyl)-L-glutamamide [Nakamura 2009]; N-(tert-butoxycarbonyl)glycyl-N1-benzyl-N5-[(1R)-1-(dihydroxyboranyl)-3-methylbutyl]-L-glutamamide (shows significant inhibition of 20S proteasome chymotrypsin-like, b5 activity) [Nakamura 2009]; N-(tert-butoxycarbonyl)glycyl-N5-[(1R)-1-(dihydroxyboranyl)-3-methylbutyl]-N1-(naphthalen-2-ylmethyl)-L-glutamamide (shows significant inhibition of 20S proteasome chymotrypsin-like, b5 activity) [Nakamura 2009]; N-(tert-butoxycarbonyl)glycyl-N6-[(1R)-1-(dihydroxyboranyl)-3-methylbutyl]-N-(naphthalen-2-ylmethyl)-6-oxo-L-lysinamide [Nakamura 2009]; N2-(tert-butoxycarbonyl)-N-[(1R)-1-(dihydroxyboranyl)-3-methylbutyl]-3-[(naphthalen-2-ylmethyl)amino]-3-oxo-D-alaninamide [Nakamura 2009]; N2-(tert-butoxycarbonyl)-N5-[(1R)-1-(dihydroxyboranyl)-3-methylbutyl]-N1-(naphthalen-2-ylmethyl)-L-glutamamide [Nakamura 2009]; N2-(tert-butoxycarbonyl)-N6-[(1R)-1-(dihydroxyboranyl)-3-methylbutyl]-N-(naphthalen-2-ylmethyl)-6-oxo-L-lysinamide [Nakamura 2009]; NLVS (irreversible inhibitor) [Nakamura 2009]; PS-341 (reversible inhibitor) [Nakamura 2009]; epoxomicin (inhibits the proteasome and causes cell cycle arrest at G2/M) [Elangovan 2009]; c[Ala-Leu-Leu-Glu(Leu-vinyl ester)] [Baldisserotto 2009a]; c[Gly-Leu-Leu-Glu(Leu-vinyl ester)] [Baldisserotto 2009a]; c[Ser-Leu-Leu-Glu(Leu-vinyl ester)] [Baldisserotto 2009a]; c[Val-Leu-Leu-Glu(Leu-vinyl ester)] [Baldisserotto 2009a]; H-Ala-Leu-Leu-Glu(Leu-vinyl ester)-NH2 [Baldisserotto 2009a]; H-Gly-Leu-Leu-Glu(Leu-vinyl ester)-NH2 [Baldisserotto 2009a]; H-Ser-Leu-Leu-Glu(Leu-vinyl ester)-NH2 [Baldisserotto 2009a]; H-Val-Leu-Leu-Glu(Leu-vinyl ester)-NH2 [Baldisserotto 2009a]; study of potent and selective inhibition of the 20S proteasome beta1 catalytic subsite by a series of vinyl ester cyclopeptide analogues synthesized on the basis of a class of cyclopeptides derived from linear prototype inhibitors, in which the exocyclic pharmacophoric unit Leu-vinyl ester is linked to the c-carboxyl group of the glutamic acid residue at the C-terminus. The compounds inhibit the caspase-like activity of the proteasome at nanomolar concentrations, and demonstrate good resistance to proteolysis and a capacity to permeate the cell membrane [Baldisserotto 2009a]
Inhibitors (-) in Homo sapiens: epoxomicin [Baldisserotto 2009b]; screening of compounds for in vitro capacity to inhibit the chymotryptic-, tryptic-like, and post-acidic activities of the proteasome, overview. Detection of N-terminal-prolonged vinyl ester-based peptides as selective proteasome beta1 subunit inhibitors. The inhibitors demonstrate resistance to plasmatic proteases and a good capacity to permeate the cell membrane, but low inhibitory potencies. Inhibitors of the post-acidic activity of proteasomes neither induce cell death nor greatly inhibit cell proliferation [Baldisserotto 2009b]; Z-b-Ala-Val-Ser-Leu-vinyl ester [Baldisserotto 2009b]; Z-beta-Ala-Leu-Leu-Leu-vinyl ester [Baldisserotto 2009b]; Z-Gly-Leu-Leu-Leu-vinyl ester [Baldisserotto 2009b]; Z-Gly-Val-Ser-Leu-vinyl ester [Baldisserotto 2009b]; Z-NH-(CH2)3-CO-Leu-Leu-Leu-vinyl ester [Baldisserotto 2009b]; Z-NH-(CH2)3-CO-Val-Ser-Leu-vinyl ester [Baldisserotto 2009b]; Z-NH-(CH2)4-CO-Leu-Leu-Leu-vinyl ester [Baldisserotto 2009b]; Z-NH-(CH2)4-CO-Val-Ser-Leu-vinyl ester [Baldisserotto 2009b]; Z-NH-(CH2)5-CO-Leu-Leu-Leu-vinyl ester [Baldisserotto 2009b]; Z-NH-(CH2)5-CO-Val-Ser-Leu-vinyl ester [Baldisserotto 2009b]; Z-NH-(CH2)6-CO-Leu-Leu-Leu-vinyl ester [Baldisserotto 2009b]; Z-NH-(CH2)6-CO-Val-Ser-Leu-vinyl ester [Baldisserotto 2009b]; Z-NH-(CH2)7-CO-Leu-Leu-Leu-vinyl ester [Baldisserotto 2009b]; Z-NH-(CH2)7-CO-Val-Ser-Leu-vinyl ester [Baldisserotto 2009b]; bortezomib (ONX0912 acts synergistically with bortezomib) [Roccaro 2010]; ONX0912 (a selective, irreversible inhibitor of the chymotrypsin-like activity of constitutive proteasome 20S and immunoproteasome 20S. ONX0912 exerts toxicity in Waldenstroem macroglobulinemia cells, by reducing bone marrow-derived interleukin-6 and insulin-like growth factor 1 secretion, thus inhibiting BM-induced p-Akt and phosphorylated extracellular signal-related kinase activation in Waldenstroem macroglobulinemia cells, overview. ONX0912 acts synergistically with bortezomib) [Roccaro 2010]; 1-[1-(1-[(2,4-dioxoimidazolidin-1-ylimino)-methyl]-2-phenyl-ethylcarbamoyl)-2-(1H-indol-3-yl)-ethylcarbamoyl]-2-(1H-indol) (i.e. S-2209, potently inhibits chymotrypsin-like proteasome activity of the human 20S proteasome. S-2209 targets NFkappaB activity, overview. S-2209 inhibits cell growth and induces apoptosis in human multiple myeloma cells, mechanisms, overview) [Baumann 2009]; bortezomib (induces apoptosis in primary myeloma cells, but causes no induction of apoptosis in peripheral blood mononuclear cells from healthy humans) [Baumann 2009]
Inhibitors (-) in Homo sapiens: bortezomib (the proteasome inhibitor bortezomib sensitizes previously resistant tumor cells, melanoma cells, for cytolytic T-cell attack) [Seeger 2010]; bortezomib [Kupperman 2010, Matondo 2010, Radhakrishnan 2010, Singh 2010, Sun 2015, Rut 2018]; carfilzomib (irreversible) [Kupperman 2010]; CEP-18770 (reversible) [Kupperman 2010]; MLN9708 (an N-capped dipeptidyl leucine boronic acid, a potent inhibitor of the proteasome in tumor cells) [Kupperman 2010]; MLN9708 has a shorter proteasome dissociation half-life and improved pharmacokinetics, pharmacodynamics, and antitumor activity compared with bortezomib in clinical trials [Kupperman 2010]; NPI-0052 (irreversible) [Kupperman 2010]; (acetato-kappaO)[2,4-diiodo-6-({[(pyridin-2-yl-kappaN)methyl]amino-kappaN}methyl)phenolato-kappaO]copper (a copper complex, causes selective 20S proteasomal inhibition and apoptosis induction in several lines of cancer cells) [Hindo 2009]; chloro[2,4-diiodo-6-({[(pyridin-2-yl-kappaN)methyl]amino-kappaN}methyl)phenolato-kappaO]copper (a copper complex, causes selective 20S proteasomal inhibition and apoptosis induction in several lines of cancer cells) [Hindo 2009]; assignment of species [CuLI]+ as the minimal pharmacophore needed for proteasomal chymotryspin-like activity inhibition, copper complex synthesis and structures, overview. The proteasomal chymotrypsin-like activity is inhibited by 45%, 60%,70% and 80% after 2, 4, 8, and 18 h, respectively, by the copper complexes in C4-2B prostate cancer cells, overview [Hindo 2009]; [Cu(HLI)(LI)]OAc (a copper complex, HLI is the ligand 2,4-diiodo-6-((pyridine-2-ylmethylamino)methyl)phenol, causes selective 20S proteasomal inhibition and apoptosis induction in several lines of cancer cells) [Hindo 2009]; epoxomycin (effect on mRNA and protein abundance in HeLa cells, overview) [Alvarez-Castelao 2009]; lactacystin (effect on mRNA and protein abundance in HeLa cells, overview) [Alvarez-Castelao 2009]; MG132 (effect on mRNA and protein abundance in HeLa cells, overview) [Alvarez-Castelao 2009]; glial fibrillary acidic protein (human recombinant GFP-tagged, accumulation of the intermediate filament protein, glial fibrillary acidic protein, GFAP, in astrocytes of Alexander disease impairs proteasome function in astrocytes, also oligomers of R239C mutant GFAP inhibit the proteasome system in Alexander disease astrocytes to an even higher extent compared to the wild-type GFAP. The small heat shock protein chaperone alphaB-crystallin reverses the inhibition by shifting the size of the mutant protein from larger oligomers to smaller oligomers and monomers. The proteasome cannot efficiently degrade unassembled R239C GFAP, and the interaction of R239C GFAP with proteasomes actually inhibits proteasomal protease activity in a non-competitive manner, detailed overview) [Tang 2010]

Enzyme: EC 3.4.25.1: proteasome endopeptidase complex.
Class: Hydrolases > Acting on peptide bonds (peptidases) > Threonine endopeptidases
Synonyms: ingensin, macropain, multicatalytic endopeptidase complex, prosome, 26S protease, large multicatalytic protease, multicatalytic protease, multicatalytic proteinase, proteasome, tricorn protease, tricorn proteinase, EC 3.4.99.46, 26S proteasome, 27 kDa prosomal protein, 30 kDa prosomal protein, Component Y8, GPRO-28, HsBPROS26, HSN3, Multicatalytic endopeptidase complex C7, p27K, PROS-27, PROS-30, PROS-Dm25, PROS-Dm28.1, PROS-Dm29, PROS-Dm35, Proteasome component C13, Proteasome component C2, Proteasome component C3, Proteasome component C5, Proteasome component C8, Proteasome component C9, Proteasome component DD4, Proteasome component DD5, Proteasome component pts1, RING12 protein, RN3, SCL1 suppressor protein, TAS-F22/FAFP98, TAS-G64, TCPR29, XC3, 20S proteasome, Pros26.4, beta1-PF1404, proteasome 19S, KIPase, PSMA5, 26S proteasome complex, 26 S proteasome, 20 S proteasome, proteasome 20S, multi-subunit protease complex, constitutive proteasome 20S, c20S, immunoproteasome 20S, i20S, 20S protease core, 20S CP, T20S, 206 proteasome, SFRICE_003436, Psma8, proteasome subunit alpha-type 7-like, Scl1
Protein in Homo sapiens: studied in [Adams 1999, Lee 1990, Teicher 1999, Dick 1991, Iqbal 1995, Drexler 1997, Hilt 1994, Rivett 1993, Coux 1996, Sitte 2000, Wang 2003, Piccinini 2005, Diaz-Hernandez 2006, Nakamura 2006, Tambyrajah 2007, Collado 2007, Arlt 2007, Wang 2007, Fu 2007, Tsimokha 2007, Marques 2007, Klare 2007, Mishto 2008, Gillardon 2007, Baert 2007]; studied in [Chen 2008, Huo 2010, Nakamura 2009, Elangovan 2009, Baldisserotto 2009a, Baldisserotto 2009b, Roccaro 2010, Baumann 2009, Seeger 2010, Kupperman 2010, Chen 2009, Hindo 2009, Alvarez-Castelao 2009, Tang 2010, Berges 2009, Zhang 2010, Matondo 2010, Radhakrishnan 2010, Singh 2010, Clerc 2009, Bardag-Gorce 2009, Kim 2011, Deriziotis 2011, Liepe 2010, Sun 2015]; studied in [Gruba 2016, Hasinoff 2018, Rut 2018, Da Fonseca 2015, Witkowska 2017]; expressed in Escherichia coli [Han 2004]; PSMA4 (P25789) ((subunit alpha 4), P49720 (subunit beta 3), P28072 (subunit beta 6), P25786 (subunit alpha 1), P25787 (subunit alpha 2), P28066 (subunit alpha 5), P60900 (subunit alpha 6), O14818 (subunit alpha 7), P20618 (subunit beta 1), P49721 (subunit beta 2), P28070 (subunit beta 4), P28074 (subunit beta 5), Q99436 (subunit beta 7), P25788 (subunit alpha 3)) [Harshbarger 2015]

References:
[Adams 1999] Adams, J.; Palombella, V.J.; Sausville, E.A.; Johnson, J.; Destree, A.; Lazarus, D.D.; Maas, J.; Pien, C.S.; Prakash, S.; Elliott, P.J. Proteasome inhibitors: A novel class of potent and effective antitumor agents (1999), Cancer Res., 59, 2615-2622.
[Lee 1990] Lee, L.W.; Moomaw, C.R.; Orth, K.; McGuire, M.J.; DeMartino, G.N.; Slaughter, C.A. Relationships among the subunits of the high molecular weight proteinase, macropain (proteasome) (1990), Biochim. Biophys. Acta, 1037, 178-185.
[Teicher 1999] Teicher, B.A.; Ara, G.; Herbst, R.; Palombella, V.J.; Adams, J. The proteasome inhibitor PS-341 in cancer therapy (1999), Clin. Cancer Res., 5, 2638-2645.
[Dick 1991] Dick, L.R.; Moomaw, C.R.; DeMartino, G.N.; Slaughter, C.A. Degradation of oxidized insulin B chain by multiproteinase complex macropain (proteasome) (1991), Biochemistry, 30, 2725-2734.
[Iqbal 1995] Iqbal, M.; Chatterjee, S.; Kauer, J.C.; Das, M.; Messina, P.; Freed, B.; Biazzo, W.; Siman, R. Potent inhibitors of proteasome (1995), J. Med. Chem., 38, 2276-2277.
[Drexler 1997] Drexler, H.C.A. Activation of the cell death program by inhibition of proteasome function (1997), Proc. Natl. Acad. Sci. USA, 94, 855-860.
[Hilt 1994] Hilt, W.; Heinemeyer, W.; Wolf, D.H. Studies on the yeast proteasome uncover its basic structural features and multiple in vivo functions (1994), Enzyme Protein, 47, 189-201.
[Rivett 1993] Rivett, J. Proteasomes: Multicatalytic proteinase complexes (1993), Biochem. J., 291, 1-10.
[Coux 1996] Coux, O.; Tanaka, K.; Goldberg, A.L. Structure and functions of the 20S and 26S proteasomes (1996), Annu. Rev. Biochem., 65, 801-847.
[Sitte 2000] Sitte, N.; Huber, M.; Grune, T.; Ladhoff, A.; Doecke, W.D.; Von Zglinicki, T.; Davies, K.J.A. Proteasome inhibition by lipofuscin/ceroid during postmitotic aging of fibroblasts (2000), FASEB J., 14, 1490-1498.
[Wang 2003] Wang, C.C.; Bozdech, Z.; Liu, C.l.; Shipway, A.; Backes, B.J.; Harris, J.L.; Bogyo, M. Biochemical analysis of the 20 S proteasome of Trypanosoma brucei (2003), J. Biol. Chem., 278, 15800-15808.
[Piccinini 2005] Piccinini, M.; Rinaudo, M.T.; Anselmino, A.; Ramondetti, C.; Buccinna, B.; Fiano, V.; Ghimenti, C.; Schiffer, D. Characterization of the 20S proteasome in human glioblastomas (2005), Anticancer Res., 25, 3203-3210.
[Diaz-Hernandez 2006] Diaz-Hernandez, M.; Valera, A.G.; Moran, M.A.; Gomez-Ramos, P.; Alvarez-Castelao, B.; Castano, J.G.; Hernandez, F.; Lucas, J.J. Inhibition of 26S proteasome activity by huntingtin filaments but not inclusion bodies isolated from mouse and human brain (2006), J. Neurochem., 98, 1585-1596.
[Nakamura 2006] Nakamura, A.; Kitami, T.; Mori, H.; Mizuno, Y.; Hattori, N. Nuclear localization of the 20S proteasome subunit in Parkinsons disease (2006), Neurosci. Lett., 406, 43-48.
[Han 2004] Han, Y.G.; Liu, H.L.; Zheng, H.J.; Li, S.G.; Bi, R.C. Purification and refolding of human alpha5-subunit (PSMA5) of the 20S proteasome, expressed as inclusion bodies in Escherichia coli (2004), Protein Expr. Purif., 35, 360-365.
[Tambyrajah 2007] Tambyrajah, W.S.; Bowler, L.D.; Medina-Palazon, C.; Sinclair, A.J. Cell cycle-dependent caspase-like activity that cleaves p27(KIP1) is the beta(1) subunit of the 20S proteasome (2007), Arch. Biochem. Biophys., 466, 186-193.
[Collado 2007] Collado, D.; Yoshihara, T.; Hamaguchi, M. DBC2 resistance is achieved by enhancing 26S proteasome-mediated protein degradation (2007), Biochem. Biophys. Res. Commun., 360, 600-603.
[Arlt 2007] Arlt, A.; Minkenberg, J.; Kruse, M.L.; Grohmann, F.; Foelsch, U.R.; Schaefer, H. Immediate early gene-X1 interferes with 26 S proteasome activity by attenuating expression of the 19 S proteasomal components S5a/Rpn10 and S1/Rpn2 (2007), Biochem. J., 402, 367-375.
[Wang 2007] Wang, X.; Chen, C.F.; Baker, P.R.; Chen, P.L.; Kaiser, P.; Huang, L. Mass spectrometric characterization of the affinity-purified human 26S proteasome complex (2007), Biochemistry, 46, 3553-3565.
[Fu 2007] Fu, Y.; Xu, B.; Zou, X.; Ma, C.; Yang, X.; Mou, K.; Fu, G.; Lue, Y.; Xu, P. Design and synthesis of a novel class of furan-based molecules as potential 20S proteasome inhibitors (2007), Bioorg. Med. Chem. Lett., 17, 1102-1106.
[Tsimokha 2007] Tsimokha, A.S.; Mittenberg, A.G.; Kulichkova, V.A.; Kozhukharova, I.V.; Gause, L.N.; Konstantinova, I.M. Changes in composition and activities of 26S proteasomes under the action of doxorubicin - apoptosis inductor of erythroleukemic K562 cells (2007), Cell Biol. Int., 31, 338-348.
[Marques 2007] Marques, A.J.; Glanemann, C.; Ramos, P.C.; Dohmen, R.J. The C-terminal extension of the beta7 subunit and activator complexes stabilize nascent 20 S proteasomes and promote their maturation (2007), J. Biol. Chem., 282, 34869-34876.
[Klare 2007] Klare, N.; Seeger, M.; Janek, K.; Jungblut, P.R.; Dahlmann, B. Intermediate-type 20 S proteasomes in HeLa cells: "asymmetric" subunit composition, diversity and adaptation (2007), J. Mol. Biol., 373, 1-10.
[Mishto 2008] Mishto, M.; Luciani, F.; Holzhuetter, H.G.; Bellavista, E.; Santoro, A.; Textoris-Taube, K.; Franceschi, C.; Kloetzel, P.M.; Zaikin, A. Modeling the in vitro 20S proteasome activity: the effect of PA28-alphabeta and of the sequence and length of polypeptides on the degradation kinetics (2008), J. Mol. Biol., 377, 1607-1617.
[Gillardon 2007] Gillardon, F.; Kloss, A.; Berg, M.; Neumann, M.; Mechtler, K.; Hengerer, B.; Dahlmann, B. The 20S proteasome isolated from Alzheimers disease brain shows post-translational modifications but unchanged proteolytic activity (2007), J. Neurochem., 101, 1483-1490.
[Baert 2007] Baert, J.L.; Beaudoin, C.; Monte, D.; Degerny, C.; Mauen, S.; de Launoit, Y. The 26S proteasome system degrades the ERM transcription factor and regulates its transcription-enhancing activity (2007), Oncogene, 26, 415-424.
[Chen 2008] Chen, C.; Huang, C.; Chen, S.; Liang, J.; Lin, W.; Ke, G.; Zhang, H.; Wang, B.; Huang, J.; Han, Z.; Ma, L.; Huo, K.; Yang, X.; Yang, P.; He, F.; Tao, T. Subunit-subunit interactions in the human 26S proteasome (2008), Proteomics, 8, 508-520.
[Huo 2010] Huo, C.; Yang, H.; Cui, Q.C.; Dou, Q.P.; Chan, T.H. Proteasome inhibition in human breast cancer cells with high catechol-O-methyltransferase activity by green tea polyphenol EGCG analogs (2010), Bioorg. Med. Chem., 18, 1252-1258.
[Nakamura 2009] Nakamura, H.; Watanabe, M.; Ban, H.S.; Nabeyama, W.; Asai, A. Synthesis and biological evaluation of boron peptide analogues of Belactosin C as proteasome inhibitors (2009), Bioorg. Med. Chem. Lett., 19, 3220-3224.
[Elangovan 2009] Elangovan, M.; Shin, D.Y.; Yoo, Y.J. The ubiquitin-interacting motifs of S5a as a unique upstream inhibitor of the 26S proteasome (2009), Biochem. Biophys. Res. Commun., 388, 723-726.
[Baldisserotto 2009a] Baldisserotto, A.; Marastoni, M.; Gavioli, R.; Tomatis, R. New cyclic peptide proteasome inhibitors (2009), Bioorg. Med. Chem. Lett., 19, 1966-1969.
[Baldisserotto 2009b] Baldisserotto, A.; Destro, F.; Vertuani, G.; Marastoni, M.; Gavioli, R.; Tomatis, R. N-terminal-prolonged vinyl ester-based peptides as selective proteasome beta1 subunit inhibitors (2009), Bioorg. Med. Chem., 17, 5535-5540.
[Roccaro 2010] Roccaro, A.M.; Sacco, A.; Aujay, M.; Ngo, H.T.; Azab, A.K.; Azab, F.; Quang, P.; Maiso, P.; Runnels, J.; Anderson, K.C.; Demo, S.; Ghobrial, I.M. Selective inhibition of chymotrypsin-like activity of the immunoproteasome and constitutive proteasome in Waldenstrom macroglobulinemia (2010), Blood, 115, 4051-4060.
[Baumann 2009] Baumann, P.; Mueller, K.; Mandl-Weber, S.; Leban, J.; Doblhofer, R.; Ammendola, A.; Baumgartner, R.; Oduncu, F.; Schmidmaier, R. The peptide-semicarbazone S-2209, a representative of a new class of proteasome inhibitors, induces apoptosis and cell growth arrest in multiple myeloma cells (2009), Br. J. Haematol., 144, 875-886.
[Seeger 2010] Seeger, J.M.; Schmidt, P.; Brinkmann, K.; Hombach, A.A.; Coutelle, O.; Zigrino, P.; Wagner-Stippich, D.; Mauch, C.; Abken, H.; Kroenke, M.; Kashkar, H. The proteasome inhibitor bortezomib sensitizes melanoma cells toward adoptive CTL attack (2010), Cancer Res., 70, 1825-1834.
[Kupperman 2010] Kupperman, E.; Lee, E.C.; Cao, Y.; Bannerman, B.; Fitzgerald, M.; Berger, A.; Yu, J.; Yang, Y.; Hales, P.; Bruzzese, F.; Liu, J.; Blank, J.; Garcia, K.; Tsu, C.; Dick, L.; Fleming, P.; Yu, L.; Manfredi, M.; Rolfe, M.; Bolen, J. Evaluation of the proteasome inhibitor MLN9708 in preclinical models of human cancer (2010), Cancer Res., 70, 1970-1980.
[Chen 2009] Chen, G.; Luo, Y.; Wang, X.; Zhao, Z.; Liu, H.; Zhang, H.; Li, Z. A relatively simple and economical protocol for proteomic analyses of human 20S proteasome: compatible with both scaled-up and scaled-down purifications (2009), Electrophoresis, 30, 2422-2430.
[Hindo 2009] Hindo, S.S.; Frezza, M.; Tomco, D.; Heeg, M.J.; Hryhorczuk, L.; McGarvey, B.R.; Dou, Q.P.; Verani, C.N. Metals in anticancer therapy: copper(II) complexes as inhibitors of the 20S proteasome (2009), Eur. J. Med. Chem., 44, 4353-4361.
[Alvarez-Castelao 2009] Alvarez-Castelao, B.; Martin-Guerrero, I.; Garcia-Orad, A.; Castano, J.G. Cytomegalovirus promoter up-regulation is the major cause of increased protein levels of unstable reporter proteins after treatment of living cells with proteasome inhibitors (2009), J. Biol. Chem., 284, 28253-28262.
[Tang 2010] Tang, G.; Perng, M.D.; Wilk, S.; Quinlan, R.; Goldman, J.E. Oligomers of mutant glial fibrillary acidic protein (GFAP) inhibit the proteasome system in alexander disease astrocytes, and the small heat shock protein alphaB-crystallin reverses the inhibition (2010), J. Biol. Chem., 285, 10527-10537.
[Berges 2009] Berges, C.; Haberstock, H.; Fuchs, D.; Sadeghi, M.; Opelz, G.; Daniel, V.; Naujokat, C. Proteasome inhibition activates the mitochondrial pathway of apoptosis in human CD4+ T cells (2009), J. Cell. Biochem., 108, 935-946.
[Zhang 2010] Zhang, X.; Frezza, M.; Milacic, V.; Ronconi, L.; Fan, Y.; Bi, C.; Fregona, D.; Dou, Q.P. Inhibition of tumor proteasome activity by gold-dithiocarbamato complexes via both redox-dependent and -independent processes (2010), J. Cell. Biochem., 109, 162-172.
[Matondo 2010] Matondo, M.; Bousquet-Dubouch, M.P.; Gallay, N.; Uttenweiler-Joseph, S.; Recher, C.; Payrastre, B.; Manenti, S.; Monsarrat, B.; Burlet-Schiltz, O. Proteasome inhibitor-induced apoptosis in acute myeloid leukemia: a correlation with the proteasome status (2010), Leuk. Res., 34, 498-506.
[Radhakrishnan 2010] Radhakrishnan, S.K.; Lee, C.S.; Young, P.; Beskow, A.; Chan, J.Y.; Deshaies, R.J. Transcription factor Nrf1 mediates the proteasome recovery pathway after proteasome inhibition in mammalian cells (2010), Mol. Cell, 38, 17-28.
[Singh 2010] Singh, L.R.; Gupta, S.; Honig, N.H.; Kraus, J.P.; Kruger, W.D. Activation of mutant enzyme function in vivo by proteasome inhibitors and treatments that induce Hsp70 (2010), PLoS Genet., 6, e1000807.
[Clerc 2009] Clerc, J.; Groll, M.; Illich, D.J.; Bachmann, A.S.; Huber, R.; Schellenberg, B.; Dudler, R.; Kaiser, M. Synthetic and structural studies on syringolin A and B reveal critical determinants of selectivity and potency of proteasome inhibition (2009), Proc. Natl. Acad. Sci. USA, 106, 6507-6512.
[Bardag-Gorce 2009] Bardag-Gorce, F. Nuclear effects of ethanol-induced proteasome inhibition in liver cells (2009), World J. Gastroenterol., 15, 1163-1167.
[Kim 2011] Kim, H.M.; Yu, Y.; Cheng, Y. Structure characterization of the 26S proteasome (2011), Biochim. Biophys. Acta, 1809, 67-79.
[Deriziotis 2011] Deriziotis, P.; Andre, R.; Smith, D.M.; Goold, R.; Kinghorn, K.J.; Kristiansen, M.; Nathan, J.A.; Rosenzweig, R.; Krutauz, D.; Glickman, M.H.; Collinge, J.; Goldberg, A.L.; Tabrizi, S.J. Misfolded PrP impairs the UPS by interaction with the 20S proteasome and inhibition of substrate entry (2011), EMBO J., 30, 3065-3077.
[Liepe 2010] Liepe, J.; Mishto, M.; Textoris-Taube, K.; Janek, K.; Keller, C.; Henklein, P.; Kloetzel, P.M.; Zaikin, A. The 20S proteasome splicing activity discovered by SpliceMet (2010), PLoS Comput. Biol., 6, e1000830.
[Sun 2015] Sun, Q.; Xu, B.; Niu, Y.; Xu, F.; Liang, L.; Wang, C.; Yu, J.; Yan, G.; Wang, W.; Jin, H.; Xu, P. Synthesis, bioactivity, docking and molecular dynamics studies of furan-based peptides as 20S proteasome inhibitors (2015), ChemMedChem, 10, 498-510.
[Harshbarger 2015] Harshbarger, W.; Miller, C.; Diedrich, C.; Sacchettini, J. Crystal structure of the human 20S proteasome in complex with carfilzomib (2015), Structure, 23, 418-424.
[Gruba 2016] Gruba, N.; Wysocka, M.; Brzezinska, M.; Debowski, D.; Rolka, K.; Martin, N.; Lesner, A. Novel internally quenched substrate of the trypsin-like subunit of 20S eukaryotic proteasome (2016), Anal. Biochem., 508, 38-45 .
[Hasinoff 2018] Hasinoff, B.B. Progress curve analysis of the kinetics of slow-binding anticancer drug inhibitors of the 20S proteasome (2018), Arch. Biochem. Biophys., 639, 52-58 .
[Rut 2018] Rut, W.; Poreba, M.; Kasperkiewicz, P.; Snipas, S.J.; Drag, M. Selective substrates and activity-based probes for imaging of the human constitutive 20S proteasome in cells and blood samples (2018), J. Med. Chem., 61, 5222-5234 .
[Da Fonseca 2015] Da Fonseca, P.; Morris, E. Cryo-EM reveals the conformation of a substrate analogue in the human 20S proteasome core (2015), Nat. Commun., 6, 7573 .
[Witkowska 2017] Witkowska, J.; Gizynska, M.; Grudnik, P.; Golik, P.; Karpowicz, P.; Gieldon, A.; Dubin, G.; Jankowska, E. Crystal structure of a low molecular weight activator Blm-pep with yeast 20S proteasome - insights into the enzyme activation mechanism (2017), Sci. Rep., 7, 6177 .